Reaction: presilphiperfolan-8beta-ol (MNXM4786) + NADP(+) (MNXM5) = NADPH (MNXM738702) + (+)-artemisinic aldehyde (MNXM8320)
Not balanced or not checked.
Compounds:
- presilphiperfolan-8beta-ol (MNXM4786; chebi:60968), C15H26O, charge 0, SMILES C[C@@H]1CC[C@H]2C(C)(C)C[C@]3(C)CC[C@@H]1[C@@]23O
- NADP(+) (MNXM5; chebi:58349), C21H25N7O17P3, charge -3, SMILES NC(=O)C1=CC=C[N+]([C@@H]2O[C@H](COP(=O)([O-])OP(=O)([O-])OC[C@H]3O[C@@H](N4C=NC5=C4N=CN=C5N)[C@H](OP(=O)([O-])[O-])[C@@H]3O)[C@@H](O)[C@H]2O)=C1
- NADPH (MNXM738702; chebi:57783), C21H26N7O17P3, charge -4, SMILES NC(=O)C1=CN([C@@H]2O[C@H](COP(=O)([O-])OP(=O)([O-])OC[C@H]3O[C@@H](N4C=NC5=C4N=CN=C5N)[C@H](OP(=O)([O-])[O-])[C@@H]3O)[C@@H](O)[C@H]2O)C=CC1
- (+)-artemisinic aldehyde (MNXM8320; chebi:64688), C15H22O, charge 0, SMILES C=C(C=O)[C@@H]1CC[C@@H](C)[C@@H]2CCC(C)=C[C@@H]21

The same reaction in each source database:
- ModelSEED: NADP + Presilphiperfolan-8beta-ol = NADPH + 3 H+ + artemisinic aldehyde

Names: alcohol dehydrogenase [NAD(P)+]; ALCOHOL-DEHYDROGENASE-NADP+-RXN.c.metaexp.CPD-11441_CPD-7557_NADP_NADPH; alcohol dehydrogenase [NAD(P)]; alcohol:NAD(P)+ oxidoreductase; aldehyde reductase (NADPH/NADH); retinal reductase; alcohol dehydrogenase [NAD(P)(+)]
EC numbers: 1.1.1.71 (alcohol dehydrogenase [NAD(P)(+)])
Source identifiers: ModelSEED rxn35862
MetaNetX MNXR181198
